Dydrogesterone
Mus musculus, Comparative Toxicogenomics Database, MeSH D004394

Dydrogesterone results in increased expression of protein:
- Il10, Il4 (PMID 16389545)

Dydrogesterone results in decreased expression of protein:
- Tacr1 (PMID 16389545)
